a Representation of signaling pathways that are modulated by BAs
The Bile Acid Membrane Receptor TGR5: A Valuable Metabolic Target. Thijs W.H. Pols, et al. Dig Dis. 2011 Jun;29(1):37-44. PMC3128138, F1

a Representation of signaling pathways that are modulated by BAs. Genomic and nongenomic actions of BAs are mediated by NRs and GPCRs. The BAs that modulate the activity of the receptor are indicated in the arrows and sorted by decreasing potency (left: high, right: low). Arrows in dark grey indicate agonistic actions, white indicates antagonistic/inhibitory actions and light grey indicates a modulatory effect, either agonistic or antagonistic. Receptors for which only a limited number of BAs were tested are indicated with dashed arrows. *Only conjugated forms of LCA and deoxycholic acid (DCA) are reported to activate the muscarinic receptors. FPR = Formyl-peptide receptor. b Simplified overview of the TGR5-signaling pathway leading to downstream signaling via cAMP induction. AC = Adenylate cyclase.

Possible Homo sapiens genes, matched automatically to the figure's text: NR1I2, VDR, GPBAR1, GUCY2D
